A biochemical reaction

Equation:
(3S)-3,6-Diaminohexanoate <=> (3S,5S)-3,5-Diaminohexanoate

Compounds:
- (3S)-3,6-Diaminohexanoate (C01142, C6H14N2O2)
- (3S,5S)-3,5-Diaminohexanoate (C01186, C6H14N2O2)

Substrate-product pairs:
- (3S)-3,6-Diaminohexanoate / (3S,5S)-3,5-Diaminohexanoate (RC00719)

Pathways:
- Lysine degradation (map00310)
- Metabolic pathways (map01100)

Name of this reaction: (3S)-3,6-diaminohexanoate 5,6-aminomutase
KEGG reaction R03275

Enzymes:
- 5.4.3.5 D-ornithine 4,5-aminomutase (EC 5.4.3.3)

Orthologs:
- beta-lysine 5,6-aminomutase alpha subunit (kamD, K01844)
- beta-lysine 5,6-aminomutase beta subunit (kamE, K18011)

Cross-references:
- RHEA: 21739
